HECT-type E3 ubiquitin transferase
EC 2.3.2.26
Class: Transferases > Acyltransferases > Aminoacyltransferases
Systematic name: [E2 ubiquitin-conjugating enzyme]-S-ubiquitinyl-L-cysteine:[acceptor protein] ubiquitin transferase (isopeptide bond-forming)
Also called: HECT E3 ligase (misleading); ubiquitin transferase HECT-E3; S-ubiquitinyl-[HECT-type E3-ubiquitin transferase]-L-cysteine:acceptor protein ubiquitin transferase (isopeptide bond-forming)

## Reaction
  [E2 ubiquitin-conjugating enzyme]-S-ubiquitinyl-L-cysteine + [acceptor protein]-L-lysine = [E2 ubiquitin-conjugating enzyme]-L-cysteine + [acceptor protein]-N6-ubiquitinyl-L-lysine (overall reaction)
  (1a) [E2 ubiquitin-conjugating enzyme]-S-ubiquitinyl-L-cysteine + [HECT-type E3 ubiquitin transferase]-L-cysteine = [E2 ubiquitin-conjugating enzyme]-L-cysteine + [HECT-type E3 ubiquitin transferase]-S-ubiquitinyl-L-cysteine
  (1b) [HECT-type E3 ubiquitin transferase]-S-ubiquitinyl-L-cysteine + [acceptor protein]-L-lysine = [HECT-type E3 ubiquitin transferase]-L-cysteine + [acceptor protein]-N6-ubiquitinyl-L-lysine

## Substrates
  [E2 ubiquitin-conjugating enzyme]-S-ubiquitinyl-L-cysteine; [acceptor protein]-L-lysine; [HECT-type E3 ubiquitin transferase]-L-cysteine; [HECT-type E3 ubiquitin transferase]-S-ubiquitinyl-L-cysteine

## Products
  [E2 ubiquitin-conjugating enzyme]-L-cysteine; [acceptor protein]-N6-ubiquitinyl-L-lysine; [HECT-type E3 ubiquitin transferase]-S-ubiquitinyl-L-cysteine; [HECT-type E3 ubiquitin transferase]-L-cysteine

## Comment
  In the first step the enzyme transfers ubiquitin from the E2 ubiquitin-conjugating enzyme (EC 2.3.2.23) to a cysteine residue in its HECT domain (which is located in the C-terminal region), forming a thioester bond. In a subsequent step the enzyme transfers the ubiquitin to an acceptor protein, resulting in the formation of an isopeptide bond between the C-terminal glycine residue of ubiquitin and the epsilon-amino group of an L-lysine residue of the acceptor protein. cf. EC 2.3.2.27, RING-type E3 ubiquitin transferase and EC 2.3.2.31, RBR-type E3 ubiquitin transferase.

## Orthologs
  E3 ubiquitin-protein ligase HECTD2 (HECTD2, K12232): human HECTD2; budding yeast HUL4
  E3 ubiquitin ligase SMURF1/2 (SMURF, K04678): human SMURF1, SMURF2
  E3 ubiquitin-protein ligase NEDD4 (NEDD4, RSP5, K10591): human NEDD4; budding yeast RSP5
  ubiquitin-protein ligase E3 A (UBE3A, K10587): human UBE3A
  ubiquitin-protein ligase E3 D (UBE3D, K20803): human UBE3D; budding yeast IPA1
  E3 ubiquitin-protein ligase HECW2 (HECW2, K12168): human HECW2
  E3 ubiquitin-protein ligase TRIP12 (TRIP12, K10590): human TRIP12; budding yeast UFD4; Arabidopsis KAK, UPL4
  ubiquitin-protein ligase E3 C (UBE3C, K10589): human UBE3C; budding yeast HUL5; Arabidopsis UPL6
  E3 ubiquitin-protein ligase HECTD1 (HECTD1, K12231): human HECTD1
  E3 ubiquitin-protein ligase HECTD3 (HECTD3, K12233): human HECTD3
  E3 ubiquitin-protein ligase HERC3 (HERC3, K10614): human HERC3
  other hect domain ubiquitin protein ligase E3 (HECT, K03874)
  E3 ubiquitin-protein ligase HUWE1 (HUWE1, MULE, K10592): human HUWE1; budding yeast TOM1; Arabidopsis UPL1, UPL2
  NEDD4-like E3 ubiquitin-protein ligase WWP2 (WWP2, AIP2, K05630): human WWP2
  NEDD4-like E3 ubiquitin-protein ligase WWP1 (WWP1, AIP5, K05633): human WWP1
  E3 ubiquitin-protein ligase EDD1 (EDD1, UBR5, K10593): human UBR5
  E3 ubiquitin-protein ligase HERC2 (HERC2, K10595): human HERC2
  E3 ubiquitin-protein ligase HECW1 (HECW1, K12167): human HECW1
  E3 ubiquitin-protein ligase HERC4 (HERC4, K10615): human HERC4
  G2/M phase-specific E3 ubiquitin-protein ligase (G2H3, K22371): human G2E3
  ubiquitin-protein ligase E3 B (UBE3B, K10588): human UBE3B; Arabidopsis UPL7
  E3 ubiquitin-protein ligase HACE1 (HACE1, K12166): human HACE1
  E3 ubiquitin-protein ligase NEDD4-like (NEDD4L, K13305): human NEDD4L
  E3 ubiquitin-protein ligase HERC1 (HERC1, K10594): human HERC1
  apoptosis-resistant E3 ubiquitin protein ligase 1 (AREL1, K22370): human AREL1
  E3 ubiquitin-protein ligase HECTD4 (HECTD4, K17849): human HECTD4
  E3 ubiquitin-protein ligase Itchy (ITCH, AIP4, K05632): human ITCH

## History
  EC 2.3.2.26 created 2015, modified 2017

## References
  Maspero E et al. Structure of the HECT:ubiquitin complex and its role in ubiquitin chain elongation. EMBO Rep 12:342-9 (2011) PMID:21399620
  Metzger MB et al. HECT and RING finger families of E3 ubiquitin ligases at a glance. J Cell Sci 125:531-7 (2012) PMID:22389392
